# Oleanane
KEGG compound C22604

[Properties]
- Formula: C30H52
- Exact mass: 412.4069
- Mol weight: 412.73

[Cross-references]
- CAS: 471-67-0
- PubChem: 497619963
